A biosynthetic gene cluster
Organism: uncultured bacterium (NCBI taxon 77133)
Biosynthetic class: other
Locus: MT026193.1, positions 1-14377
Annotation: completeness unknown, quality questionable.

Genes, in cluster order
- msb_00001 (QIJ55903.1): nicotinamide-nucleotide amidohydrolase PncC
- msb_00002 (QIJ55904.1): hypothetical protein
- msb_00003 (QIJ55905.1): hypothetical protein
- msb_00004 (QIJ55906.1): hypothetical protein
- msbA (msb_00005, QIJ55907.1): 3 beta-hydroxysteroid dehydrogenase/delta 5-->4-isomerase. predicted role: biosynthetic, additional; domain order NAD_binding_4
- msbB (msb_00006, QIJ55908.1): toluene-4-sulfonate monooxygenase system iron-sulfur subunit
- msbC (msb_00007, QIJ55909.1): hypothetical protein
- msbD (msb_00008, QIJ55910.1): lanosterol 14-alpha demethylase. predicted role: biosynthetic, additional; domains p450
- msbE (msb_00009, QIJ55911.1): squalene--hopene cyclase. predicted role: biosynthetic; domains terpene_cyclase
- msbF (msb_00010, QIJ55912.1): sterol 24-C-methyltransferase. predicted role: biosynthetic, additional; domain order oMT
- msb_00011 (QIJ55913.1): DNA mismatch repair protein MutS

References: PMID 32092934, doi:10.3390/md18020124

This cluster makes sarasinoside (MIBiG BGC0002449).

Compounds
- sarasinoside